KPNB1 (karyopherin (importin) beta 1)
Signalling relations curated in SPIKE. Organism: Homo sapiens.

- Member of: importin beta (family)
- Interacts with: KPNA2 [PMID 10353244]; SMNDC1 (Y2H) [PMID 15494309, 17145710]; IPO8 (IP) [PMID 16713569]; EIF4ENIF1 (Y2H) [PMID 17145710]; CFTR (Y2H) [PMID 17145710]; SMN1 (Y2H) [PMID 17145710]; CHD3 (IP) [PMID 15383276, 16713569]; SMAD3 [PMID 10846168]; SMAD2 (Y2H) [PMID 15231748]; AHCTF1 (IP) [PMID 17235358]; NUP153 (Y2H) [PMID 17145710]; TNFRSF1B (Y2H) [PMID 14743216, 17145710]; TP53 (IP) [PMID 16713569]; TRAF6 (Y2H) [PMID 14743216, 17145710]; ACTB (Y2H) [PMID 17145710]; KPNB1 [PMID 20360068]; KPNB1 [PMID 20360068]; PIAS4 (IP) [PMID 15383276, 16713569]; EGFR (Y2H) [PMID 17145710]; FGFR1 (IP) [PMID 16713569]; KPNA3 (IP) [PMID 16713569]; YWHAZ [PMID 15161933]; PLCD1 [PMID 16115628]; IGKV1-16 [PMID 11971900]; ZACN [PMID 15507604]
- Interacts with: RUNX1T1 (IP) [PMID 16713569]; RAN (Y2H) [PMID 17145710]; KPNA6 (IP) [PMID 16713569]; RELB (Y2H) [PMID 14743216, 17145710]; TRADD (Y2H) [PMID 14743216, 17145710]; PTN (IP) [PMID 15383276, 16713569]; PTMA (IP) [PMID 16713569]; PTHLH [PMID 12504010]